Drug: Benexate (INN)
KEGG drug D07506

Properties:
Formula: C23H27N3O4
Exact mass: 409.2002
Mol weight: 409.48

Efficacy:
Anti-ulcerative

Class:
Gastrointestinal agent
DG01975  Agents for peptic ulcer
DG02008  Gastric mucosal protectant

Classification:
Drug groups > Gastrointestinal agent > DG01975  Agents for peptic ulcer > DG02008  Gastric mucosal protectant > DG01877  Benexate

Comment:
Treatment of gastric ulcera
Chemical structure group: DG01877
Product (DG01877): D02452<JP>

Cross-references:
CAS: 78718-52-2
PubChem: 51091830
ChEBI: 177854
LigandBox: D07506
NIKKAJI: J444.097H
